MNXR113847: acetyl-CoA:GDP-4-amino-4,6-dideoxy-alpha-D-mannose N-acetyltransferase

Reaction: GDP-N-acetyl-alpha-D-perosamine (MNXM1100365) + H(+) (MNXM1) + CoA (MNXM727276) = acetyl-CoA (MNXM1104266) + GDP-alpha-D-perosamine (MNXM18025)
Mass and charge balanced.
Compounds:
- GDP-N-acetyl-alpha-D-perosamine (MNXM1100365; chebi:73997), C18H26N6O15P2, charge -2, SMILES CC(=O)N[C@H]1[C@H](O)[C@H](O)[C@@H](OP(=O)([O-])OP(=O)([O-])OC[C@H]2O[C@@H](N3C=NC4=C3N=C(N)NC4=O)[C@H](O)[C@@H]2O)O[C@@H]1C
- H(+) (MNXM1; mnx:PROTON), H, charge 1, SMILES [H+]
- CoA (MNXM727276; chebi:57287), C21H32N7O16P3S, charge -4, SMILES CC(C)(COP(=O)([O-])OP(=O)([O-])OC[C@H]1O[C@@H](N2C=NC3=C2N=CN=C3N)[C@H](O)[C@@H]1OP(=O)([O-])[O-])[C@@H](O)C(=O)NCCC(=O)NCCS
- acetyl-CoA (MNXM1104266; chebi:57288), C23H34N7O17P3S, charge -4, SMILES CC(=O)SCCNC(=O)CCNC(=O)[C@H](O)C(C)(C)COP(=O)([O-])OP(=O)([O-])OC[C@H]1O[C@@H](N2C=NC3=C2N=CN=C3N)[C@H](O)[C@@H]1OP(=O)([O-])[O-]
- GDP-alpha-D-perosamine (MNXM18025; chebi:73996), C16H25N6O14P2, charge -1, SMILES C[C@H]1O[C@H](OP(=O)([O-])OP(=O)([O-])OC[C@H]2O[C@@H](N3C=NC4=C3N=C(N)NC4=O)[C@H](O)[C@@H]2O)[C@@H](O)[C@@H](O)[C@@H]1[NH3+]
EC numbers: 2.3.1.227 (GDP-perosamine N-acetyltransferase)

The same reaction in each source database:
- KEGG R10514 (acetyl-CoA:GDP-4-amino-4,6-dideoxy-alpha-D-mannose N-acetyltransferase): Acetyl-CoA + GDP-4-amino-4,6-dideoxy-alpha-D-mannose <=> CoA + GDP-4-acetamido-4,6-dideoxy-alpha-D-mannose
- MetaCyc RXN-14698: acetyl-CoA + GDP-alpha-D-perosamine => coenzyme A + GDP-N-acetyl-alpha-D-perosamine + H+
- Rhea 36811: GDP-alpha-D-perosamine + acetyl-CoA = GDP-N-acetyl-alpha-D-perosamine + CoA + H(+)
- ModelSEED rxn40293 (acetyl-CoA:GDP-4-amino-4,6-dideoxy-alpha-D-mannose N-acetyltransferase): Acetyl-CoA + 4-amino-4,6-dideoxy-D-mannose = CoA + H+ + GDP-4-acetamido-4,6-dideoxy-alpha-D-mannose
